Reaction: H2O + 3-Ureidoisobutyrate <-> CO2 + NH3 + 3-Aminoisobutanoate (SABIO-RK)

Zea mays: beta-ureidopropionase (EC 3.5.1.6), B4FSZ8. Source: Characterization of plant beta-ureidopropionase and functional overexpression in Escherichia coli (PMID 11161056).
  - 3-Ureidoisobutyrate + H2O => 3-Aminoisobutanoate + CO2 + NH3; tissue shoot; rate law Michaelis-Menten; pH 7, 25 °C; Km(3-Ureidoisobutyrate) 6e-06 M, concentration(3-Ureidoisobutyrate) 0 to 5e-05 M